MNXR192926: reaction in the MetaNetX namespace

Reaction: colibactin (MNXM1119385) + 2 H2O (WATER) = colibactin with hydrolyzed cyclopropane groups (MNXM1132205)
Mass and charge balanced.
Compounds:
- colibactin (MNXM1119385; chebi:156303), C37H38N8O7S2, charge 0, SMILES C[C@H]1CCC(C2=C(CC(=O)NCC(=O)C3=CSC(C(=O)C(=O)C4=CSC(CNC(=O)CC5=C(C6=N[C@@H](C)CC6)C(=O)NC56CC6)=N4)=N3)C3(CC3)NC2=O)=N1
- H2O (WATER; mnx:WATER), H2O, charge 0, SMILES [H]O[H]
- colibactin with hydrolyzed cyclopropane groups (MNXM1132205; metacycM:CPD-22769), C37H42N8O9S2, charge 0, SMILES C[C@H]1CCC(C2=C(CC(=O)NCC(=O)C3=CSC(C(=O)C(=O)C4=CSC(CNC(=O)CC5=C(C6=N[C@@H](C)CC6)C(=O)NC5CCO)=N4)=N3)C(CCO)NC2=O)=N1

The same reaction in each source database:
- MetaCyc RXN-21171: colibactin + 2 H2O => colibactin with hydrolyzed cyclopropane groups
